Casc3 (MGI:MGI:2179723)
Organism: Mus musculus
Type: Gene Ontology causal activity model

Annotated activities:
- Casc3 has identical protein binding [sequence orthology: PMID 12080473]
- Casc3 acts causally upstream of or within intracellular mRNA localization [direct assay: PMID 12843282]
- Casc3 has protein binding; input Stau1 [physical interaction: PMID 12843282]
Other statements:
- Casc3 (located in cytoplasm) [direct assay: PMID 12843282]
- Casc3 (located in nucleus) [direct assay: PMID 12843282]
- Casc3 (part of ribonucleoprotein complex) [direct assay: PMID 12843282]